Organism: Arabidopsis thaliana
Source: PlantGSEA

Genes (67):
- AT4G01390 (TRAF-like family protein)
- SCPL27 (serine carboxypeptidase-like 27)
- ETP1 (EIN2 targeting protein1)
- SPL5 (squamosa promoter binding protein-like 5)
- LCR68 (low-molecular-weight cysteine-rich 68)
- NF-YB2 (nuclear factor Y, subunit B2)
- AT2G12400 (plasma membrane fusion protein)
- AT3G23080 (Polyketide cyclase/dehydrase and lipid transport superfamily protein)
- AT5G18130 (uncharacterized protein)
- GA3OX1 (gibberellin 3-oxidase 1)
- AT1G64360 (uncharacterized protein)
- TRFL1 (TRF-like 1)
- APL4 (Glucose-1-phosphate adenylyltransferase family protein)
- AT2G16990 (Major facilitator superfamily protein)
- AT2G03020 (Heat shock protein HSP20/alpha crystallin family)
- AT1G73120 (F-box/RNI superfamily protein)
- LSH10 (LIGHT-DEPENDENT SHORT HYPOCOTYLS-like protein (DUF640))
- AIRP2 (RING/U-box superfamily protein)
- AT5G47550 (Cystatin/monellin superfamily protein)
- SEP4 (K-box region and MADS-box transcription factor family protein)
- IBH1 (ILI1 binding bHLH 1)
- AT3G15570 (Phototropic-responsive NPH3 family protein)
- SIS (E3 ubiquitin-protein ligase RLIM-like protein)
- AT1G03020 (Thioredoxin superfamily protein)
- BBX14 (B-box type zinc finger protein with CCT domain-containing protein)
- AT4G00880 (SAUR-like auxin-responsive protein family)
- AT1G70790 (Calcium-dependent lipid-binding (CaLB domain) family protein)
- AT3G03870 (uncharacterized protein)
- SHY2 (AUX/IAA transcriptional regulator family protein)
- PAP24 (purple acid phosphatase 24)
- AT5G55960 (transmembrane protein C9orf5 protein)
- AT1G01240 (uncharacterized protein)
- AT3G50910 (netrin receptor DCC)
- GolS2 (galactinol synthase 2)
- AGP7 (arabinogalactan protein 7)
- AT5G61660 (glycine-rich protein)
- EXLB1 (expansin-like B1)
- ERD10 (Dehydrin family protein)
- AT4G16000 (uncharacterized protein)
- NAS1 (nicotianamine synthase 1)
- LSU1 (response to low sulfur 1)
- SNG1 (sinapoylglucose 1)
- DML1 (demeter-like 1)
- AT1G50110 (D-aminoacid aminotransferase-like PLP-dependent enzymes superfamily protein)
- XERICO (RING/U-box superfamily protein)
- AT5G14880 (Potassium transporter family protein)
- EXPA11 (expansin 11)
- ATSDI1 (Tetratricopeptide repeat (TPR)-like superfamily protein)
- LTP4 (lipid transfer protein 4)
- AT3G45160 (Putative membrane lipoprotein)
- NRAMP3 (natural resistance-associated macrophage protein 3)
- AT2G41820 (Leucine-rich repeat protein kinase family protein)
- AHP4 (HPT phosphotransmitter 4)
- AT3G19620 (Glycosyl hydrolase family protein)
- ATL15 (RING/U-box superfamily protein)
- AT1G68600 (aluminum activated malate transporter family protein)
- COR47 (cold-regulated 47)
- AT1G73040 (Mannose-binding lectin superfamily protein)
- SWEET13 (Nodulin MtN3 family protein)
- FLA12 (FASCICLIN-like arabinogalactan-protein 12)
- TRANS11 (translocase 11)
- AT5G55970 (RING/U-box superfamily protein)
- AT3G62860 (alpha/beta-Hydrolases superfamily protein)
- AT1G70080 (Terpenoid cyclases/Protein prenyltransferases superfamily protein)
- AT1G23050 (hydroxyproline-rich glycoprotein family protein)
- AT5G63410 (Leucine-rich repeat protein kinase family protein)
- PIP2E (plasma membrane intrinsic protein 2E)

Gene set: MARCHIVE_1W_PNP-P-WT-P_DN
Down-regulated by pnp1-1 -P vs WT -P in one week (Table S4 PubmedID:19710229)
Collection: Literature
